MIBiG BGC0002535: γ-poly-L-2,4-diaminobutyric acid

Organism: Streptomyces celluloflavus (NCBI taxon 58344)
Biosynthetic class: NRPS, Type I
Locus: LC537598.1, positions 1-15242. Evidence linking the locus to the compound: Heterologous expression; Knock-out studies
Annotation: completeness unknown, quality questionable.

Compounds
γ-poly-L-2,4-diaminobutyric acid

Genes, in cluster order
pldA (BCD58482.1; 1349 aa, + strand): gamma-poly-L-2,4-diaminobutyric acid synthetase. predicted role: biosynthetic; domain order AMP-binding - PCP - TIGR02353
pldB (BCD58483.1; 466 aa, + strand): diaminobutyrate-2-oxoglutarate transaminase. predicted role: biosynthetic, additional; domain order Aminotran_3
pldC (BCD58484.1; 420 aa, + strand): aspartate kinase
BCD58485.1 (362 aa, + strand): hypothetical protein
BCD58486.1 (315 aa, + strand): serine protease
BCD58487.1 (484 aa, - strand): short-chain dehydrogenase. predicted role: biosynthetic, additional
BCD58488.1 (282 aa, + strand): hypothetical protein
BCD58489.1 (232 aa, - strand): TetR family transcriptional regulator. predicted role: regulatory

References: PMID 32484328